Curated chemical-gene interactions, Comparative Toxicogenomics Database
Organism: organism not stated

The compound binds to protein:
- AR (PMID 25349334)

Compound: Nafoxidine (MeSH D009256)
